AMPK
Type: complex
Organism: Homo sapiens
Identifier: SIGNOR-C15
Members: PRKAB2, PRKAG1, PRKAA2, PRKAA1, PRKAG3, PRKAG2, PRKAB1

Curated causal relations that act on it:
- IL6 (Interleukin-6) up-regulates AMPK (complex) (indirect).
  Evidence (PMID 23531613; Mus musculus): AMPK phosphorylation was increased nearly fourfold (Fig. 2C) with the high dose of IL-6
- Starvation (stimulus) up-regulates AMPK (complex) (indirect).
  Evidence (PMID 23000343; Homo sapiens): Starvation-induced autophagy is regulated by mitochondrial reactive oxygen species leading to AMPK activationSTARV
  Evidence (PMID 20810907; Homo sapiens, myotube): L6 myotubes were incubated in serum-containing or serum-free medium for 3 h. Levels of phosphorylated AMPK, Akt, and ATM were greater in serum-starved cells than in control cells.
- ADP (chemical) up-regulates AMPK (complex) by chemical activation.
  Evidence (PMID 21399626; Homo sapiens): Amp binding to the gamma-regulatory domain promotes phosphorylation by the upstream kinase, protects the enzyme against dephosphorylation, as well as causing allosteric activation.Adp also stimulates phosphorylation, without stimulating already phosphorylated catalytic subunit. Atp promotes dephosphorylation of catalytic subunit, rendering the ampk enzyme inactive.
- acadesine (chemical) up-regulates AMPK (complex) by chemical activation.
  Evidence (PMID 16879084; Homo sapiens): The activation of the ampk pathway by exendin-4 was induced by aicar, which was inhibited by compound c.
- AMPK (complex: PRKAB2, PRKAG1, PRKAA2, PRKAA1, PRKAG3, PRKAG2, PRKAB1) up-regulates the activity of AMPK (complex) by phosphorylation.
  Evidence (PMID 17728241; Homo sapiens, HEK-293 cell): Mutation of serine 108 to alanine, an autophosphorylation site within the glycogen binding domain of the beta1 subunit, almost completely abolishes activation of ampk by a-769662 in cells and in vitro, while only partially reducing activation by ampk
- CAMK2B (Calcium/calmodulin-dependent protein kinase type II subunit beta) up-regulates AMPK (complex) by phosphorylation.
  Evidence (PMID 15980064; Homo sapiens, HeLa cell): These data indicate that the camkks function in intact cells as ampkks, predicting wider roles for these kinases in regulating ampk activity in vivo.
- CAMKK2 (Calcium/calmodulin-dependent protein kinase kinase 2) up-regulates AMPK (complex) by phosphorylation.
  Evidence (PMID 15980064; Homo sapiens, HeLa cell): These data indicate that the camkks function in intact cells as ampkks, predicting wider roles for these kinases in regulating ampk activity in vivo.
- STK11 (Serine/threonine-protein kinase STK11) up-regulates AMPK (complex) by phosphorylation.
  Evidence (PMID 14614828; in vitro): We demonstrated that lkb1 phosphorylates ampk on the activation loop threonine (thr172) within the catalytic subunit and activates ampk in vitro. Here, we have investigated whether lkb1 corresponds to the major ampkk activity present in cell extracts. Ampkk purified from rat liver corresponds to lkb1, and blocking lkb1 activity in cells abolishes ampk activation in response to different stimuli
  Evidence (PMID 14976552; Homo sapiens): We demonstrated that lkb1 phosphorylates ampk on the activation loop threonine (thr172) within the catalytic subunit and activates ampk in vitro. Here, we have investigated whether lkb1 corresponds to the major ampkk activity present in cell extracts. Ampkk purified from rat liver corresponds to lkb1, and blocking lkb1 activity in cells abolishes ampk activation in response to different stimuli
- STK11 (Serine/threonine-protein kinase STK11) up-regulates the activity of AMPK (complex) by phosphorylation.
  Evidence (PMID 14976552; in vitro): We recently demonstrated that the LKB1 tumour suppressor kinase, in complex with the pseudokinase STRAD and the scaffolding protein MO25, phosphorylates and activates AMP_activated protein kinase (AMPK).
- TMIGD2 (Transmembrane and immunoglobulin domain-containing protein 2) up-regulates the activity of AMPK (complex) by phosphorylation.
  Evidence (PMID 32978258; Homo sapiens, HEK-293 cell): Upon activation by autophagy stimuli, IGPR-1 is phosphorylated at Ser220 via IKKβ. IGPR-1 acts as a pro-autophagy signaling receptor leading to activation of AMPK.
- LEPR (Leptin receptor) down-regulates the activity of AMPK (complex) (indirect).
  Evidence (PMID 25343030; Homo sapiens, pulmonary artery smooth muscle cell): Leptin exerts an inhibitory effect on AMPK in the hypothalamus, thereby stimulating ACC and subsequently suppressing food intake.
- glucose (chemical) down-regulates the activity of AMPK (complex) (indirect).
  Evidence (PMID 18477450; Mus musculus, myoblast): Glucose restriction (GR) impaired differentiation of skeletal myoblasts and was associated with activation of the AMP-activated protein kinase (AMPK).
- ATP (small molecule) down-regulates AMPK (complex) by chemical inhibition.
  Evidence (PMID 21399626; Homo sapiens): Atp promotes dephosphorylation of catalytic subunit, rendering the ampk enzyme inactive
- glucose (chemical) down-regulates the activity of AMPK (complex) by chemical inhibition.
  Evidence (PMID 32745890; Homo sapiens): Glucose deprivation, activates the glucose level–sensing kinase, AMPK, which in turn influences Rac1-dependent macropinocytosis. In this context macropinosomes take up necrotic cell debris as a rich nutrient source to fuel tumor cell growth
- PRKACA (cAMP-dependent protein kinase catalytic subunit alpha) down-regulates the activity of AMPK (complex) by phosphorylation.
  Evidence (PMID 17023420; Rattus norvegicus): These agents also enhanced phosphorylation of alpha-Ser(485/491) by the cAMP-dependent protein kinase. AMPK alpha-Ser(485/491) phosphorylation was necessary but not sufficient for inhibition of AMPK activity in response to forskolin/isobutylmethylxanthine.
- ULK1 (Serine/threonine-protein kinase ULK1) down-regulates AMPK (complex) by phosphorylation.
  Evidence (PMID 21460634; Homo sapiens): Ulk1/2 in turn phosphorylates all three subunits of ampk and thereby negatively regulates its activity.
- ULK1/Atg13/Fip200 (complex: ATG13, ULK1, RB1CC1) down-regulates the activity of AMPK (complex) by phosphorylation.
  Evidence (PMID 21460634; Homo sapiens): Here we report that ulk1/2 in turn phosphorylates all three subunits of ampk and thereby negatively regulates its activity. Thus, we propose that ulk1 is not only involved in the induction of autophagy, but also in terminating signaling events that trigger autophagy. In our model, phosphorylation of ampk by ulk1 represents a negative feedback circuit.
- ULK2 (Serine/threonine-protein kinase ULK2) down-regulates AMPK (complex) by phosphorylation.
  Evidence (PMID 21460634; Homo sapiens): We could prove that ulk1-mediated phosphorylation of ampk reduced its level of phosphorylation at t172 of the _-subunit and hence interferes with its catalytic activity. I
- AMPK (complex: PRKAB2, PRKAG1, PRKAA2, PRKAA1, PRKAG3, PRKAG2, PRKAB1) acts, with unknown effect, on AMPK (complex) by phosphorylation.
  Evidence (PMID 11171104; Homo sapiens, HEK-293 cell): In contrast, the phosphorylation site mutations, ss24, 25aa and s182a, while having no effects on enzyme activity, are associated with nuclear redistribution of the subunit.
- PRKAA1 (5'-AMP-activated protein kinase catalytic subunit alpha-1) is a component of AMPK (complex).
  Evidence (PMID 16054041; Homo sapiens, adipocyte, skeletal muscle, brain, heart, liver): Gamma non-catalytic subunit mediates binding to amp, adp and atp, leading to activate or inhibit ampk: amp-binding results in allosteric activation of alpha catalytic subunit (prkaa1 or prkaa2) both by inducing phosphorylation and preventing dephosphorylation of catalytic subunits.
- PRKAA2 (5'-AMP-activated protein kinase catalytic subunit alpha-2) is a component of AMPK (complex).
  Evidence (PMID 16054041; Homo sapiens): Gamma non-catalytic subunit mediates binding to amp, adp and atp, leading to activate or inhibit ampk: amp-binding results in allosteric activation of alpha catalytic subunit (prkaa1 or prkaa2) both by inducing phosphorylation and preventing dephosphorylation of catalytic subunits.
- PRKAB1 (5'-AMP-activated protein kinase subunit beta-1) is a component of AMPK (complex).
  Evidence (PMID 16054041; Homo sapiens): Gamma non-catalytic subunit mediates binding to amp, adp and atp, leading to activate or inhibit ampk: amp-binding results in allosteric activation of alpha catalytic subunit (prkaa1 or prkaa2) both by inducing phosphorylation and preventing dephosphorylation of catalytic subunits.
- PRKAB2 (5'-AMP-activated protein kinase subunit beta-2) is a component of AMPK (complex).
  Evidence (PMID 16054041; Homo sapiens): Gamma non-catalytic subunit mediates binding to amp, adp and atp, leading to activate or inhibit ampk: amp-binding results in allosteric activation of alpha catalytic subunit (prkaa1 or prkaa2) both by inducing phosphorylation and preventing dephosphorylation of catalytic subunits.
- PRKAG1 (5'-AMP-activated protein kinase subunit gamma-1) is a component of AMPK (complex).
  Evidence (PMID 16054041; Homo sapiens, adipocyte, skeletal muscle, brain, heart, liver): Gamma non-catalytic subunit mediates binding to amp, adp and atp, leading to activate or inhibit ampk: amp-binding results in allosteric activation of alpha catalytic subunit (prkaa1 or prkaa2) both by inducing phosphorylation and preventing dephosphorylation of catalytic subunits.
- PRKAG2 (5'-AMP-activated protein kinase subunit gamma-2) is a component of AMPK (complex).
  Evidence (PMID 16054041; Homo sapiens): Gamma non-catalytic subunit mediates binding to amp, adp and atp, leading to activate or inhibit ampk: amp-binding results in allosteric activation of alpha catalytic subunit (prkaa1 or prkaa2) both by inducing phosphorylation and preventing dephosphorylation of catalytic subunits.
- PRKAG3 (5'-AMP-activated protein kinase subunit gamma-3) is a component of AMPK (complex).
  Evidence (PMID 16054041; Homo sapiens): Gamma non-catalytic subunit mediates binding to amp, adp and atp, leading to activate or inhibit ampk: amp-binding results in allosteric activation of alpha catalytic subunit (prkaa1 or prkaa2) both by inducing phosphorylation and preventing dephosphorylation of catalytic subunits.